Network: KSHV K1 to RAS-ERK signaling pathway
KEGG network element N00160, Homo sapiens
Type: Pathogen

Definition:
K1 -> RAS

Steps:
1) K1 activates RAS (HRAS, KRAS, NRAS).

Perturbants:
* K21669 (K1)  K1; KSHV protein K1

Genes:
* HRAS; HRas proto-oncogene, GTPase (GeneID 3265)
* KRAS; KRAS proto-oncogene, GTPase (GeneID 3845)
* NRAS; NRAS proto-oncogene, GTPase (GeneID 4893)

Network maps:
* ERK signaling (cancer) (nt06210)
* Kaposi sarcoma-associated herpesvirus (KSHV) (nt06164)

Pathways:
* Kaposi sarcoma-associated herpesvirus infection (hsa05167)

Diseases:
* Kaposi sarcoma (H00041)

References:
* Lagunoff M et al. Deregulated signal transduction by the K1 gene product of Kaposi's sarcoma-associated herpesvirus. Proc Natl Acad Sci U S A 96:5704-9 (1999) doi:10.1073/pnas.96.10.5704
* Schulz TF and Cesarman E. Kaposi Sarcoma-associated Herpesvirus: mechanisms of oncogenesis. Curr Opin Virol 14:116-28 (2015) doi:10.1016/j.coviro.2015.08.016
